MNXR119293: reaction in the MetaNetX namespace

Reaction: a cis-delta21-39-oxo-40-methyl-C59:1-[acp] + a reduced two electron carrier = a cis-delta21-39-hydroxy-40-methyl-C59:1-[acp] + Acceptor
Not balanced or not checked.
EC numbers: 1.1.1

The same reaction in each source database:
- MetaCyc RXN-15338: a cis-delta21-39-hydroxy-40-methyl-C59:1-[acp] + an oxidized electron carrier => a cis-delta21-39-oxo-40-methyl-C59:1-[acp] + a reduced two electron carrier
- ModelSEED rxn40661: Acceptor + a cis-delta21-39-hydroxy-40-methyl-C59:1-[acp] = Donor-H2 + a cis-delta21-39-oxo-40-methyl-C59:1-[acp]
